Organism: Pseudomonas aeruginosa PAO1
Location: Cytoplasmic
Specific function: proline racemase activity, 4-hydroxyproline epimerase activity

Protein: hypothetical protein (PA1255)